Organism: Ehrlichia ruminantium (strain Welgevonden)

Member: Phosphatidylglycerol--prolipoprotein diacylglyceryl transferase, gene lgt (Erum8440), UniProt P69833, EC 2.5.1.145
  L-cysteinyl-[prolipoprotein] + a 1,2-diacyl-sn-glycero-3-phospho-(1'-sn-glycerol) = an S-1,2-diacyl-sn-glyceryl-L-cysteinyl-[prolipoprotein] + sn-glycerol 1-phosphate + H(+) [RHEA:56712]
  Location: Cell inner membrane; Multi-pass membrane protein
  Evidence for the pathway: by sequence model

Pathway: lipoprotein biosynthesis (diacylglyceryl transfer) (protein modification) in Ehrlichia ruminantium (strain Welgevonden).
